Pathway: L-asparagine biosynthesis
Organism: Streptococcus pyogenes serotype M28 (strain MGAS6180)

Class: Amino-acid biosynthesis

Sub-pathway: L-asparagine from L-aspartate (ammonia route)
Step 1 of 1: Aspartate--ammonia ligase, gene asnA (M28_Spy1207), UniProt Q48SJ3, EC 6.3.1.1
  L-aspartate + NH4(+) + ATP = L-asparagine + AMP + diphosphate + H(+) [RHEA:11372]
  Location: Cytoplasm
  Evidence for the pathway: by sequence model
